One subsystem of Curated model of A. baumannii AB5075 (BioModels MODEL2406250009), a genome-scale metabolic model of Acinetobacter baumannii AB5075: 13 reactions and 13 genes.
The model assigns no subsystems; reactions are grouped by the KEGG pathway of their KEGG reaction, so a group may be only a fragment of its pathway.

- ATP + 5-Phospho-alpha-D-ribose 1-diphosphate => Diphosphate + 1-(5-Phosphoribosyl)-ATP in the cytosol. ATP phosphoribosyltransferase (EC 2.4.2.17), encoded by ABUW_3249.
- H2O + 1-(5-Phosphoribosyl)-ATP => H+ + Diphosphate + 1-(5-Phosphoribosyl)-AMP in the cytosol. Phosphoribosyl-ATP pyrophosphatase (EC 3.6.1.31), no gene assigned.
- H2O + 1-(5-Phosphoribosyl)-AMP => 1-(5-Phosphoribosyl)-5-[(5-phosphoribosylamino)methylideneamino]imidazole-4-carboxamide in the cytosol. Phosphoribosyl-AMP cyclohydrolase (EC 3.5.4.19), encoded by ABUW_3531.
- 1-(5-Phosphoribosyl)-5-[(5-phosphoribosylamino)methylideneamino]imidazole-4-carboxamide <=> 5-[(5-phospho-1-deoxyribulos-1-ylamino)methylideneamino]-1-(5-phosphoribosyl)imidazole-4-carboxamide in the cytosol. 1-(5-phosphoribosyl)-5-[(5-phosphoribosylamino)methylideneamino)imidazole-4-carboxamide isomerase (EC 5.3.1.16), encoded by ABUW_0246.
- L-Glutamine + 5-[(5-phospho-1-deoxyribulos-1-ylamino)methylideneamino]-1-(5-phosphoribosyl)imidazole-4-carboxamide => 5-Amino-1-(5-Phospho-D-ribosyl)imidazole-4-carboxamide + D-erythro-1-(Imidazol-4-yl)glycerol 3-phosphate + L-Glutamate + H+ in the cytosol. Imidazole-glycerol-3-phosphate synthase (EC 4.1.3.-, 2.4.2.-), encoded by ABUW_0240 or (ABUW_0240 and ABUW_0249).
- D-erythro-1-(Imidazol-4-yl)glycerol 3-phosphate => H2O + 3-(Imidazol-4-yl)-2-oxopropyl phosphate in the cytosol. Imidazoleglycerol-phosphate dehydratase (EC 4.2.1.19), encoded by ABUW_0250.
- L-Glutamate + 3-(Imidazol-4-yl)-2-oxopropyl phosphate => 2-Oxoglutarate + L-Histidinol phosphate in the cytosol. Histidinol-phosphate transaminase (EC 2.6.1.9), encoded by ABUW_3247.
- H2O + L-Histidinol phosphate => L-Histidinol + Phosphate in the cytosol. Histidinol-phosphatase (EC 3.1.3.15), no gene assigned.
- L-Histidine => Ammonium + Urocanate in the cytosol. Histidase r (EC 4.3.1.3), encoded by ABUW_0078.
- H2O + Urocanate => 4-Imidazolone-5-propanoate in the cytosol. Urocanase (EC 4.2.1.49), encoded by ABUW_0077.
- H2O + 4-Imidazolone-5-propanoate => H+ + N-Formimidoyl-L-glutamate in the cytosol. Imidazolonepropionase (EC 3.5.2.7, 3.5.2.-), encoded by ABUW_0080 or ABUW_2373.
- H+ + H2O + N-Formimidoyl-L-glutamate => L-Glutamate + Formamide in the cytosol. Formimidoylglutamase (EC 3.5.3.8), encoded by ABUW_0081.
- H+ + L-Histidine => Histamine + CO2 in the cytosol. Histidine decarboxylase (EC 4.1.1.22, 4.1.1.28), encoded by ABUW_1182.

Genes: ABUW_3249, ABUW_0081, ABUW_0078, ABUW_3247, ABUW_0240, ABUW_0249, ABUW_0250, ABUW_0080, ABUW_2373, ABUW_3531, ABUW_0246, ABUW_0077, ABUW_1182

Subsystem: Histidine metabolism